Automatic matches of the figure's words to Homo sapiens gene names (unchecked): PTEN, BAX, CDK4
Automatic matches of the figure's words to Mus musculus gene names (unchecked): Pten, Bax, Cdk4, Bc1

Caption: The mechanism of HZC in the HCC treatment model through the PTEN/PI3K/Akt pathway. HZC could inhibit activation of the PI3K/Akt signaling pathway by enhancing PTEN transcription, and then induce apoptosis of HepG2 cells via regulating the expression of apoptosis-related proteins (Modified from []).
Paper: Anti-Hepatocellular Carcinoma Biomolecules: Molecular Targets Insights. Nouf Juaid, et al. Int J Mol Sci. 2021 Oct;22(19):10774. PMC8509806, F6
Pathway figure: Anti-Hepatocellular Carcinoma Biomolecules: Molecular Targets Insights
